Pathway figure: T cell receptor signaling pathway extracted from BioCarta database
Paper: Clinical Application of Development of Nonantibiotic Macrolides That Correct Inflammation-Driven Immune Dysfunction in Inflammatory Skin Diseases. Carmen Rodriguez-Cerdeira, et al. Mediators Inflamm. 2012;2012:563709. PMC3507315, F2
Automatic matches of the figure's words to Homo sapiens gene names (unchecked): ZAP70, LAT, PLAT, FYN, GRB2, JUN
Automatic matches of the figure's words to Mus musculus gene names (unchecked): Zap70, Lat, Plat, Fyn, ras, Grb2, H20, Jun

Caption: T cell receptor signaling pathway extracted from BioCarta database [].
